Organism: Bos taurus
Type: enzyme
General function: Involved in cytokine activity
Specific function: Potent proinflammatory cytokine. Initially discovered as the major endogenous pyrogen, induces prostaglandin synthesis, neutrophil influx and activation, T-cell activation and cytokine production, B-cell activation and antibody production, and fibroblast proliferation and collagen production.

Associated metabolites
D-Glucose

Protein: Interleukin 1-beta (UniProt Q5MAC0, BMDBP02156, locus 11q23-q24)